One subsystem of Immanuel2024 - Bacillus subtilis Levan Biosynthesis (BioModels MODEL2504110001), a genome-scale metabolic model of Bacillus subtilis: 17 reactions.

Boundary reactions, cytoplasm or Unknown, enters the system: PM_PGI_f; PM_TPI_f; PM_GAPD_NAD; PM_PGK_f; PM_PGM_f; PM_ENO_f; PM_G6PDH; PM_CS; PM_ICDHy_f; PM_FUM_f; PM_MDH_f; PM_PTAr_f; PM_LDH_L_f; PM_PGCDr_f; PM_OXADC; PM_MICITL_f; PM_OXGDC.

Subsystem: EnzymeConstraints